Putrescine biosynthesis via L-ornithine pathway in Dictyostelium discoideum (Social amoeba)

Class: Amine and polyamine biosynthesis

Sub-pathway: putrescine from L-ornithine
Step 1 of 1: Probable ornithine decarboxylase, gene odc, UniProt Q54UF3, EC 4.1.1.17
  L-ornithine + H(+) = putrescine + CO2 [RHEA:22964]
  Cofactors: pyridoxal 5'-phosphate
  Regulation: Inhibited by antizyme (AZ) in response to polyamine levels. AZ inhibits the assembly of the functional homodimer by binding to ODC monomers and targeting them for ubiquitin-independent proteolytic destruction by the 26S proteasome.
  Function: Catalyzes the first and rate-limiting step of polyamine biosynthesis that converts ornithine into putrescine, which is the precursor for the polyamines, spermidine and spermine. Polyamines are essential for cell proliferation and are implicated in cellular processes, ranging from DNA replication to apoptosis.
